Anti-Muellerian hormone type-2 receptor (gene AMHR2, UniProt Q16671, HMDBP01523, locus 12q13); also called AMH type II receptor, Anti-Muellerian hormone type II receptor, MIS type II receptor, MISRII, MRII

Organism: Homo sapiens
EC: 2.7.11.30
Location: Membrane; Single-pass type I membrane protein
General function: Involved in transmembrane receptor protein serine/threonine kinase activity
Specific function: On ligand binding, forms a receptor complex consisting of two type II and two type I transmembrane serine/threonine kinases. Type II receptors phosphorylate and activate type I receptors which autophosphorylate, then bind and activate SMAD transcriptional regulators. Receptor for anti-Muellerian hormone
Domains: Pkinase (PF00069), Activin_recp (PF01064)

Associated metabolites:
Magnesium; Manganese; Adenosine triphosphate; ADP

Gene Ontology:
Component: cell part; membrane; membrane part; integral to membrane; intrinsic to membrane
Function: molecular transducer activity; cation binding; signal transducer activity; receptor activity; protein kinase activity; protein serine/threonine kinase activity; receptor signaling protein serine/threonine kinase activity; transmembrane receptor protein serine/threonine kinase activity; transforming growth factor beta receptor activity; hormone binding; binding; transferase activity, transferring phosphorus-containing groups; transferase activity; catalytic activity; kinase activity; nucleoside binding; purine nucleoside binding; adenyl nucleotide binding; adenyl ribonucleotide binding; metal ion binding; atp binding; ion binding
Process: metabolic process; protein amino acid phosphorylation; phosphorylation; phosphate metabolic process; phosphorus metabolic process; signal transduction; regulation of cellular process; cellular metabolic process; regulation of biological process; biological regulation

References:
PMID 15489334, PMID 7493017, PMID 7488027, PMID 10589763, PMID 8872466, PMID 11549681